Relations of Homo sapiens CD72 in Comparative Toxicogenomics Database, through Pathway Commons

CD72 is affected by Arsenic [PMID 25304211]; BKM120 [PMID 36139627]; S-(1,2-dichlorovinyl)-L-cysteine [PMID 35811015]; atrazine [PMID 22378314]; benzo[a]pyrene [PMID 21569818, 32234424]; bisphenol A [PMID 31601247]; dioxygen [PMID 20880076, 26516004]; fonofos [PMID 22847954]; fulvestrant [PMID 31601247]; lipopolysaccharide [PMID 35811015]; nitrogen dioxide [PMID 28843141]; parathion [PMID 22847954]; permethrin [PMID 37047231]; rigosertib [PMID 22351695]; silicon dioxide [PMID 25895662]; sodium arsenite [PMID 34032870]; sotorasib [PMID 36139627]; terbufos [PMID 22847954]; titanium dioxide [PMID 19695317, 23557971]; trametinib [PMID 36139627].